Regulon: RGT1 regulon
Species: Saccharomyces cerevisiae S288c
Database: YEASTRACT+
Systematic name: YKL038W
Product: Rgt1p
Targets: 450 genes: 51 with DNA binding evidence, 407 with expression evidence, 8 with both
Sign: positive means that the factor raises the gene's expression

lacZ - wt vs mutant promoter sequence (direct evidence; Theodoris 2001, PMID 11287149). Strain S288c. Condition: growth in minimal media with 0,05% glucose. Genes negatively regulated (1):
HXT4

Chip-on-chip (direct evidence; Lee 2002, PMID 12399584). Strain S288c. Condition: YPD medium; mid-log phase. Genes bound (26):
RHB1, LDB17, RGT2, ARF2, ADR1, CSE1, TIM10, ERP5, YJL120W, SFC1, YBT1, YLR001C, YEH2, STM1, RRB1, CHS1, KAR1, YNL146W, YNL143C, EXO1, SHE4, CTI6, RET3, AAR2, YBL073W,
EDS1

ChIP (direct evidence; Mosley 2003, PMID 12527758). Strain S288c. Condition: Glucose starvation. Genes bound (1):
HXT1

ChIP (direct evidence; Kim 2003, PMID 12861007). Strain S288c. Genes bound (2):
HXT3, HXT2

Chip-on-chip (direct evidence; Harbison 2004, PMID 15343339). Strain S288c. Condition: YPD medium; mid-log phase. Genes bound (4):
MIG3, HXT1, YHR095W, YKR075C

ChIP (direct evidence; Palomino 2006, PMID 16528100). Strain S288c. Condition: SD medium; mid-log phase. Genes bound (1):
HXK2

Chip-on-chip (direct evidence; Workman 2006, PMID 16709784). Strain S288c. Genes bound (19):
RSC8, IRC5, PMR1, HXT1, XBP1, SGA1, YJL213W, YJR015W, TAH11, YKR075C, ECM4, POM33, BNA5, VID22, STP3, YNL234W, COQ2, MVD1, REG2

ChIP (direct evidence; Jouandot 2011, PMID 21748783). Strain S288c. Condition: YPD medium; mid-log phase. Genes bound (2):
HXT3, HXT1

ChIP (direct evidence; Adamczyk 2017, PMID 28961268). Strain MB159-4D. Condition: YP medium 2% glucose. Genes bound (1):
HXT2

EMSA (direct evidence; Ozcan 1996, PMID 8816466). Strain S288c. Genes bound (2):
HXT4, HXT2

 (Tomás-Cobos 2002, PMID 12220226). Strain S288c. Genes regulated, sign not stated (1):
HXT1

 (Kim 2003, PMID 12861007). Strain S288c. Genes regulated, sign not stated (1):
HXT1

lacZ - wt vs TF mutant (indirect evidence; Kaniak 2004, PMID 14871952). Strain BY4741. Condition: Cells were grown in 2% galactose-SC medium. Genes negatively regulated (1):
MIG2

lacZ - wt vs TF mutant (indirect evidence; Kaniak 2004, PMID 14871952). Strain BY4741. Condition: Cells were grown with 2% galactose-SC medium until mid-log phase and then transfered to 2% of glucose-SC medium. Genes negatively regulated (1):
MIG2

 (Tomás-Cobos 2004, PMID 15014083). Strain S288c. Genes regulated, sign not stated (1):
HXT1

lacZ - wt vs TF mutant (indirect evidence; Palomino 2005, PMID 15705057). Strain S288c. Condition: Glucose starvation. Genes negatively regulated (1):
HXK2

lacZ - wt vs TF mutant (indirect evidence; Kim 2006, PMID 16400179). Strain S288c. Condition: YPD medium; mid-log phase. Genes positively regulated (2):
HXT3, HXT1

lacZ - wt vs TF mutant (indirect evidence; Kim 2009, PMID 18950675). Strain S288c. Condition: cells were grown to mid-log phase (OD600=1.0~1.2) in synthetic medium containing 2% galactose. Genes negatively regulated (1):
HXT1

Microarray analysis - wt vs TF mutant (indirect evidence; Reimand 2010, PMID 20385592). Strain S288c. Condition: YPD medium; mid-log phase. Genes negatively regulated (1):
ABP140

Microarray analysis - wt vs TF mutant (indirect evidence; Reimand 2010, PMID 20385592). Strain S288c. Condition: YPD medium; mid-log phase. Genes positively regulated (1):
YAL042C-A

RT-PCR - wt vs TF mutant (indirect evidence; Kuttykrishnan 2010, PMID 20810924). Strain S288c. Condition: YPGal medium; mid-log phase. Genes positively regulated (1):
MTH1

RT-PCR - wt vs TF mutant (indirect evidence; Kuttykrishnan 2010, PMID 20810924). Strain S288c. Condition: YPD medium; mid-log phase. Genes negatively regulated (1):
MIG2

RT-PCR - wt vs TF mutant (indirect evidence; Kuttykrishnan 2010, PMID 20810924). Strain S288c. Condition: addition of 0,1% glucose to a galactose culture. Genes negatively regulated (1):
HXT4

Northern blot - wt vs TF mutant (indirect evidence; Scherz 2014, PMID 25009170). Strain S288c. Condition: SC 0,2% glucose. Genes positively regulated (1):
FLO11

Enzymatic measurements (indirect evidence; Gancedo 2015, PMID 25810078). Strain S288c. Condition: 2% lactate. Genes negatively regulated (1):
SUC2

lacZ - wt vs TF mutant (indirect evidence; Ozcan 1995, PMID 7862149). Strain S288c. Condition: 2% raffinose. Genes positively regulated (1):
SNF3

lacZ - wt vs TF mutant (indirect evidence; Ozcan 1995, PMID 7862149). Strain S288c. Condition: YPD medium; mid-log phase. Genes negatively regulated (3):
HXT3, HXT4, HXT2

lacZ - wt vs TF mutant (indirect evidence; Ozcan 1995, PMID 7862149). Strain S288c. Condition: YPD medium; mid-log phase. Genes positively regulated (1):
HXT1

 (Ozcan 1996, PMID 8816466). Strain S288c. Genes regulated, sign not stated (1):
HXT1

Microarray analysis - WT vs TF Deletion (indirect evidence; Reimand 2010, PMID 20385592). Strain BY4741; S288C; R1158. Condition: Standard YPD conditions Dataset ewxtracted from The Longhorn Array Database (LAD). Transcription factor gene deletion. Genes positively regulated (259):
TEF2, VMA2, ADH5, GDT1, PGI1, YBR209W, TSC10, SSH1, HMLALPHA1, YCL065W, LEU2, ILV6, PGS1, ADY2, YCR013C, ELO2, MATALPHA1, CPR4, SOL2, GGC1, UFD2, SRF1, TSC13, NOP1, RPL4B,
SED1, ILT1, HMO1, DPP1, ZIP1, GIC2, TRR1, SAM2, SNA2, YDR541C, UTR4, URA3, PMI40, PRO3, CHO1, YER152C, OXA1, TUB2, SAD1, YFR006W, CSS2, DUG1, VRG4, YIP4, ARI1,
MF(ALPHA)2, ORM1, TWF1, PIL1, CYS4, YIP1, YGR176W, RNR4, TDH3, RPS0A, ENO1, SCW4, BGL2, ERV29, ZUO1, DFP4, MRP4, THR1, VMA16, HXT1, HXT5, EPT1, CHS7, ENO2, GPI16,
ERG9, RPS4B, IMD2, RRD1, PAN6, TAO3, POR2, CAB2, CBR1, YIL032C, YIA6, YIR016W, LYS1, YIR044C, CIS3, RPE1, PHS1, SAG1, TDH2, YJR020W, TDA4, STE24, RPS4A, BAT2, EMC3,
STE3, YKL177W, PIR1, PIR3, AVT3, TEF4, RGT1, SWD2, YKR012C, PRY2, UTH1, PAM17, SRP40, PTR2, POM33, DPS1, PSR1, AFB1, YLR041W, NFG1, RPS0B, ERG3, PER33, ALT1, ICT1,
YLR101C, YLR108C, SAM1, TUB4, YLR302C, MET17, EST2, YLR339C, RPP0, ELO3, CSR1, CCW14, DIF1, MRPL4, YLR444C, GAB1, ERG13, PGA3, TUB3, DAT1, AIM33, TUB1, CMP2, IMD4, YOX1,
OST6, MIX17, PLB2, MSN2, AAC1, SEC14, ADH3, YMR099C, ASC1, RIM11, YMR141C, TIF34, YMR155W, MRPS8, ERG2, DSK2, ADH2, YMR304C-A, SCW10, ELP6, ERR3, YNL337W, KRE1, MCK1, TOS6,
RIM21, PRM1, BSC4, YIF1, NRD1, YNL198C, YNL190W, NIS1, YNL058C, YNL057W, LAP2, ARC35, AGA1, LYS9, YNR071C, PAU6, HXT11, MDY2, ADH1, DSC2, TIR2, AKR2, RPL3, LPX1, OST3,
MCA1, MCT1, WTM2, WTM1, HES1, DGA1, ENV9, SRL1, YOR248W, MCH5, SLY41, PYK2, MEK1, YOR366W, ERR1, ERR2, FUM1, YPL261C, CLN2, YAH1, YPL251W, RBD2, YPL229W, YPL197C, MF(ALPHA)1,
SVS1, UME1, YPL113C, SSU1, GPI2, BTS1, HTC1, DIG1, CAM1, SRL4, PHO85, ERG10, CMR3, YPR015C, MSF1, UBA3, KRE6, TIF3, ERV46, FUN26, SYN8, CYS3, PRM9, YAR075W, HEK2,
IPP1, RPL4A, TIP1, TDH1, YLL017W, YGR109W-A, LYS21, HXT12, YIL082W

Microarray analysis - WT vs TF Deletion (indirect evidence; Reimand 2010, PMID 20385592). Strain BY4741; S288C; R1158. Condition: Standard YPD conditions Dataset ewxtracted from The Longhorn Array Database (LAD). Transcription factor gene deletion. Genes negatively regulated (137):
SEC66, ATG12, SPB1, GID7, BUD3, HMRA1, YCR101C, RPL35A, RPL41A, RPL35B, RPL41B, EMC10, SSS1, RTT103, ESF1, TFB3, MFA1, RPL27B, YDR521W, API2, MNN1, SBH2, ALD5, RPS26B, STE2,
BUD27, LPD1, GNA1, RPL29, YGL102C, RPB9, MIG1, AGA2, RPL24A, LEU1, TFG2, YGR115C, RPL24B, YGR151C, TFG1, YGR237C, RIE1, TAF1, PXR1, TIM10, RPL27A, RPS27B, CUP1-1, NOP10, LRP1,
RPL42B, RPC10, BAT1, EMC5, FAF1, BAR1, DJP1, ROQ1, MDV1, RPL43B, DMO1, URA1, STE6, MNN4, EBP2, OAC1, MIF2, KAE1, PRP16, PSR2, SNF7, STU2, FCF2, SMC4, RPL37A,
RPS30A, GAS2, DIC1, YLR349W, URA4, RPN13, RIF2, ATP18, SPC2, BUD22, IOC4, YMR057C, ATG16, RPL36A, RPS10B, TIF11, KRI1, ATX1, PDR16, VID27, RPL42A, YNL150W, PGA2, YNL146W, NOP15,
TOM7, HHF2, NOP8, RIB4, MDH2, ZEO1, PHM7, HSP10, GLO4, VAM10, CMR2, RPS30B, TOA1, SLK19, RPB10, YOR225W, ISU2, PUS7, APC5, TMA16, RPS10A, YOR345C, GDH1, FIT3, YAR1,
APL5, NIP100, NOP53, YPL044C, VTC3, YPR064W, YLH47, YAR053W, YBL062W, HHF1, SCO2, YHL009W-A
